MSH4-MSH5-GPS2 complex
Homo sapiens, CORUM

The association with GPS2 is mediated through the interface of hMSH4-hMSH5 complex and the N-terminal region of GPS2.

Functions: DNA repair; DNA damage response; reciprocal meiotic recombination
Purification: anti tag coimmunoprecipitation; pull down; protein three hybrid
Reference: PMID 16122992

Subunits (3):
- GPS2 (G protein pathway suppressor 2): G protein pathway suppressor 2
- MSH4 (mutS homolog 4): MutS protein homolog 4
- MSH5 (mutS homolog 5): MutS protein homolog 5
